Ruch2
Organism: Homo sapiens
Source: CSPA celltype, cell type

Members (369):
1. ABCA1, ACP2, ADAM10, ADAM17, ADAM9, ADGRA3, ADGRE5, AGRN, ALCAM, ANGPTL2, ANO6, ANPEP, ANTXR1, APLP2, APMAP, ASAH1, ASPH, ATG9A, ATP1B1, ATP1B3, ATP6AP1, ATP6V0A1, ATP6V0A2, ATRAID, ATRN, AXL, B4GAT1, BGN, BPNT2, BSCL2, BSG, BTD, BTN2A1, C1orf159, CACNA2D1, CADM1, CALCRL, CALU, CANX, CCT4, CD109, CD151, CD276, CD44, CD47, CD55, CD58, CD59, CD63, CD82
2. CDH13, CDH2, CEMIP2, CERCAM, CERS2, CERS6, CHPF2, CLDND1, CLMP, CLPTM1, CNNM4, CNTNAP1, COL12A1, COL1A1, COL1A2, COL5A2, COL5A3, COL6A1, COL6A2, COL6A3, COLEC12, COLGALT1, CPD, CPQ, CRTAP, CSPG4, CTSA, CTSC, CTSD, DCBLD1, DCBLD2, DCN, DKK3, DPP7, DPY19L4, DSG2, ECE1, EEF1A1, EEF1D, EGFR, EMC1, EMILIN1, EMP1, EMP3, ENO1, EPDR1, EPHA2, EPHB2, EPHB4, ERAP1
3. ERAP2, ERGIC2, ERO1A, EXTL3, F3, FAM174A, FAM234A, FAP, FAT1, FBN1, FKBP10, FKBP7, FKBP9, FKRP, FLNA, FLRT2, FN1, FSTL1, GAA, GAPDH, GBA1, GFAP, GGT7, GLB1, GLG1, GLMP, GLT8D1, GNPTAB, GNS, GOLIM4, GOLM1, GOLM2, GPC1, GPNMB, GPR107, GPR155, GRN, GUSB, HEXA, HEXB, HGSNAT, HNRNPK, HNRNPU, HS2ST1, HSP90AA2P, HSP90B1, HSPA13, HSPD1, HYOU1, ICAM5
4. IDH2, IGF2R, IGFBP3, IGHG4, IGSF8, IKBIP, IL13RA2, IL1R1, ITFG1, ITGA1, ITGA2, ITGA3, ITGA4, ITGA5, ITGAV, ITGB1, ITGB5, ITPRIP, JAM2, KIAA0319L, KIRREL1, LAMB1, LAMC1, LAMP1, LAMP2, LDLR, LEMD2, LGALS3BP, LGMN, LIPA, LMAN2, LMAN2L, LMF2, LMNA, LNPEP, LOX, LRP1, LRPAP1, LSAMP, LTBP3, M6PR, MAN2A1, MAN2B1, MBTPS2, METTL9, MFAP4, MFGE8, MGAT4B, MIA3, MICA
5. MME, MPZL1, MRC2, MRGPRF, MXRA8, MYH9, NCAM1, NCEH1, NCSTN, NECTIN1, NECTIN3, NEMP1, NEO1, NEU1, NOP56, NPC1, NPTN, NRP1, NT5E, OSTM1, P3H1, P4HA1, P4HA2, PA2G4, PBXIP1, PCDH9, PCDHGA9, PCDHGB1, PCDHGC3, PCYOX1, PDGFRA, PFN1, PGAP1, PHB2, PIEZO1, PIGS, PIGT, PKM, PLAU, PLAUR, PLBD2, PLD3, PLOD1, PLOD2, PLOD3, PLPP1, PLPP2, PLPP3, PLXNA1, PLXNB2
6. PODXL, POFUT2, POGLUT3, POMT1, PON2, PPT2, PRNP, PROCR, PRSS35, PSAP, PTGFRN, PTGS2, PTK7, PTPRG, PTPRJ, PTPRK, PTPRM, PTPRS, PTTG1IP, PVR, PXDN, QSOX2, RCN1, RCN3, RNF13, ROBO1, RPL35, RPL9P8, RPN1, RPN2, RPS15A, RTN4, RYR3, SCARB2, SEL1L, SEMA5A, SERPINB2, SERPINE2, SERPINH1, SEZ6L2, SGCB, SGCD, SGCE, SIL1, SIRPA, SLC11A2, SLC12A2, SLC12A9, SLC15A4, SLC19A1
7. SLC1A5, SLC22A4, SLC29A1, SLC2A1, SLC2A13, SLC38A1, SLC39A14, SLC39A6, SLC3A2, SLC43A3, SLC44A1, SLC44A2, SLC6A9, SLC7A1, SLC9A7, SLCO4A1, SPPL2A, SPPL2B, SSR1, SSR2, ST3GAL1, STIM1, STT3A, STT3B, SUCO, SUN1, SUN2, SYPL1, TENM2, TENM3, TFPI2, TFRC, THBS1, THY1, TIMP1, TM2D1, TM2D3, TM9SF1, TM9SF3, TMED4, TMED7, TMED9, TMEM106B, TMEM131, TMEM179B, TMEM231, TMEM248, TMEM259, TMEM30A, TMEM87A
8. TMX3, TNC, TOR1AIP2, TOR1B, TPBG, TPP1, TSPAN13, TSPAN3, TTYH3, TUBB, TUBB6, TXNDC15, UQCRC2, VASN, VEGFC, VIM, VSTM4, WNT5A, YWHAQ